PREB (Homo sapiens): relations recorded in Comparative Toxicogenomics Database
This database curates links between chemicals and genes. Its gene-to-gene pairs are inferred by rule, often only because both genes are linked to the same chemical, so the cited papers may not show a direct effect.

PREB has its expression controlled by INS [PMID 28628672]; PPARA [PMID 19710929].
PREB is affected by (-)-epigallocatechin 3-gallate [PMID 22079256]; 17beta-hydroxy-5alpha-androstan-3-one [PMID 29581250]; 2-methylcholine [PMID 21179406]; 3-isobutyl-1-methyl-7H-xanthine [PMID 28628672]; 4,4'-sulfonyldiphenol [PMID 28628672]; Bisphenol B [PMID 34186270]; Delta(9)-tetrahydrocannabinol [PMID 29691375]; acrolein [PMID 32699268]; alpha-pinene [PMID 32699268]; bisphenol A [PMID 25047013, 30903817]; bisphenol F [PMID 34186270]; cadmium atom [PMID 35301059]; copper(II) sulfate [PMID 19549813]; cyclosporin A [PMID 19770486, 20106945, 25562108, 27989131]; dexamethasone [PMID 28628672]; doxorubicin [PMID 29803840]; indometacin [PMID 28628672]; ivermectin [PMID 32959892]; ochratoxin A [PMID 19287073, 22124623]; ozone [PMID 32699268, 35430440]; paracetamol [PMID 21420995]; pirinixic acid [PMID 19710929]; potassium chromate [PMID 22079256]; ribonucleotide; sunitinib [PMID 31533062].
PREB is affected by tunicamycin [PMID 22378314]; valproic acid [PMID 17292431, 25979313, 28001369, 29154799]; volatile organic compound [PMID 32699268].